Data on one enzyme class from the literature (BRENDA) (part 2 of 3)
Reaction: ATP + pantetheine 4'-phosphate = diphosphate + 3'-Dephospho-CoA
Natural substrates and products in Mycobacterium tuberculosis: ATP + pantetheine 4'-phosphate <=> diphosphate + 3'-dephospho-CoA (rate-limiting penultimate step in coenzyme A biosynthesis) [Brown 2004, Morris 2004]
Substrates and products in Mycobacterium tuberculosis: ATP + pantetheine 4'-phosphate <=> diphosphate + 3'-dephospho-CoA [Brown 2004, Morris 2004, Timofeev 2012, Wubben 2011, Wubben 2010]; diphosphate + 3'-dephospho-CoA <=> ATP + pantetheine 4'-phosphate [Wubben 2010]
Metals and ions in Mycobacterium tuberculosis: Mg2+ (required for activity) [Wubben 2010]
Inhibitors (-) in Mycobacterium tuberculosis: coenzyme A [Wubben 2011]; adenosine-5'-[(alpha,beta)-methyleno]triphosphate [Wubben 2010]; (2'R)-1-methyl-N4'-[3-(trifluoromethyl)phenyl]-1,2-dihydro-5'H-spiro[indole-3,2'-[1,3,5]triazine]-4',6'-diamine (identified by virtual screening. Compound directly binds and blocks access of substrates to the active site. The trifluoromethyl group of the ligand is oriented inside the protein molecule. One of the nitrogen atoms of the ligand forms contacts with Gly8 and Ser9. The NH2 interacts with the guanidine group of Arg90) [Podshivalov 2017]; 2-(3,4-dihydroquinoline-1(2H)-carbonyl)-2,4-dihydro-5lambda6-[1,2,4]triazolo[5,1-c][1,2,4]benzothiadiazine-5,5(1H)-dione (identified by virtual screening. Compound directly binds and blocks access of substrates to the active site. The nitrogen and oxygen atoms of the sulfamide group of the inhibitor are involved in hydrogen bonding with Pro7 and form polar contacts with the residues Gly88 and Gly8. The nitrogen atom of the triazole ring interacts with the side group of His17) [Podshivalov 2017]; 3-[(4-fluorophenyl)methyl]-5-[1-[2-(trifluoromethyl)benzene-1-sulfonyl]piperidin-4-yl]-3H-[1,2,3]triazolo[4,5-d]pyrimidin-7-ol (identified by virtual screening. Compound directly binds and blocks access of substrates to the active site. The triazole and pyrimidine rings of the ligand form polar contacts with the side groups of Ser127, Ser128, and Arg90 and hydrogen bonds with the residues His17 and Val125) [Podshivalov 2017]; 6-chloro-1-[(3-methylphenyl)methyl]-3-(morpholine-4-carbonyl)-4lambda6,1,2-benzothiadiazine-4,4(1H)-dione (identified by virtual screening. Compound directly binds and blocks access of substrates to the active site. One of the oxygen atoms of the sulfone group interacts with the main-chain nitrogen atoms of the residues Ser9 and Phe10. There are also polar contacts with His17 and Ser127) [Podshivalov 2017]
Ki in Mycobacterium tuberculosis: 0.388 mM for adenosine-5'-[(alpha,beta)-methyleno]triphosphate (at 25°C in 75 mM HEPES (pH 7.0)) [Wubben 2010]
KM in Mycobacterium tuberculosis: 0.0067 mM for 3'-dephospho-CoA (apparent value, at 25°C in 50 mM Tris (pH 8.0)) [Wubben 2010]; 0.0377 mM for pantetheine 4'-phosphate (apparent value, at 25°C in 75 mM HEPES (pH 7.0)) [Wubben 2010]; 0.1157 mM for ATP (apparent value, at 25°C in 75 mM HEPES (pH 7.0)) [Wubben 2010]
kcat in Mycobacterium tuberculosis: 4.547 s-1 for ATP (at 25°C in 75 mM HEPES (pH 7.0)) [Wubben 2010]; 4.808 s-1 for 3'-dephospho-CoA (at 25°C in 50 mM Tris (pH 8.0)) [Wubben 2010]; 4.853 s-1 for pantetheine 4'-phosphate (at 25°C in 75 mM HEPES (pH 7.0)) [Wubben 2010]
Function in Mycobacterium tuberculosis: metabolism (the enzyme catalyzes the penultimate step in the coenzyme A biosynthetic pathway) [Wubben 2011]
Subunits in Mycobacterium tuberculosis: hexamer (crystal structure analysis hexamer is composed of two identical trimers, ligand binding was found to alter the protein structure) [Morris 2004]; hexamer (x-ray crystallography) [Timofeev 2012]; homohexamer (x-ray crystallography) [Wubben 2011, Wubben 2010]; hexamer (6 * 17028, sequence calculation and crystal structure analysis, six enzyme subunits form a hexamer per asymmetric unit, the hexamer is a biologically active form of phosphopantetheine adenylyltransferase from Mycobacetrium tuberculosis) [Timofeev 2015]; hexamer (crystallyzation data) [Timofeev 2020]
Molecular weight in Mycobacterium tuberculosis: 17028 Da [Timofeev 2015]
Crystal structure in Mycobacterium tuberculosis: hanging drop vapor diffusion method [Brown 2004]; apo form and in complex with ATP, counter-diffusion method, using 40 mM cacodylate buffer pH 5.5 containing 10 mM MgCl2, 0.15 mM NaCl, 20 mM cobalt hexamine and 15% (w/v) 2-methyl-2,4-pentanediol as precipitant solution [Timofeev 2012]; in complex with coenzyme A, hanging drop vapor diffusion method, using 0.1 M Tris base pH 8.0 and 0.15 M magnesium formate [Wubben 2011]; enzyme in complex with pantetheine 4'-phosphate and adenosine-5'-[(alpha,beta)-methyleno]triphosphate, sitting drop vapor diffusion method, using 38% (v/v) polyethylene glycol 200 and 0.1 M HEPES (pH 7.2), at 21°C [Wubben 2010]; enzyme crystals are grown in microgravity by the capillary counter-diffusion method through a gel layer, mixing of 10 mg/ml protein in 10 mM HEPES, pH 8.0, 0.15 M NaCl, and 14 mM ATP, with reservoir solution containing 0.1 M NaAc, pH 5.0, 10 mM MgCl2, 5 mM HEPES, pH 8.0, 0.075 M NaCl, 14 mM ATP, and 1.1 M ammonium sulfate, X-ray diffraction structure determination and analysis at 2.0 A resolution, molecular replacement method [Timofeev 2015]; space groups R32 and S32 using using 2-methyl-2,4-pentanediol or ammonium sulfate as the precipitant, respectively. Enzyme molecules in the crystals with space group P32 are more closely packed, and the access to the active site of the enzyme is restricted by intermolecular contacts. The independent hexameric molecule in the crystals with space group P32 forms a larger number of intermolecular polar contacts [Timofeev 2020]
Cloning in Mycobacterium tuberculosis: expressed in Escherichia coli BL21(DE3) [Brown 2004, Morris 2004]; expressed in Escherichia coli ER2566 cells [Timofeev 2012]; expressed in Escherichia coli [Wubben 2011]; expressed in Escherichia coli BL21(DE3) cells [Wubben 2010]
Purification in Mycobacterium tuberculosis: Q Sepharose XL resin column chromatography, Q Sepharose HP resin column chromatography, and Sepharose S-200 gel filtration [Timofeev 2012]; Ni-NTA agarose column chromatography and Superdex 200 gel filtration [Wubben 2010]
Application in Mycobacterium tuberculosis: drug development (potential target for antibiotic drugs) [Brown 2004]
Natural substrates and products in Helicobacter pylori: ATP + pantetheine 4'-phosphate -> diphosphate + 3'-dephospho-CoA [Cheng 2013]
Substrates and products in Helicobacter pylori: ATP + pantetheine 4'-phosphate <=> diphosphate + 3'-dephospho-CoA [Eom 2003]; ATP + pantetheine 4'-phosphate -> diphosphate + 3'-dephospho-CoA [Cheng 2011, Cheng 2012]
Metals and ions in Helicobacter pylori: Mg2+ (required) [Cheng 2013]
Inhibitors (-) in Helicobacter pylori: coenzyme A (feedback inhibition) [Cheng 2011]; AC1LDVWJ [Cheng 2013]; D-amethopterin (a mixed-type inhibitor of HpPPAT activity, that simultaneously occupies the HpPPAT 4'-phosphopantetheine- and ATP-binding sites, the compound can serve as a lead compound in drug development, steady-state kinetic inhibition assay. Model of HpPPAT complexed with D-amethopterin, overview) [Cheng 2013]; inhibitor virtual high-throughput screening using the HpPPAT crystal structure, docking study, overview [Cheng 2013]; Omeprazole [Cheng 2013]; T5568746 [Cheng 2013]; zanamivir [Cheng 2013]
Ki in Helicobacter pylori: 0.2674 mM for D-amethopterin (pH 7.9, 25°C, recombinant enzyme) [Cheng 2013]
Function in Helicobacter pylori: malfunction (enzyme inactivation effectively prevents bacterial viability) [Cheng 2013]; metabolism (the enzyme catalyzes the penultimate step in coenzyme A biosynthesis) [Cheng 2013]
Variants in Helicobacter pylori: I4V/N76Y (the mutant is a homotetramer. Despite structural differences between wild type enzyme and IV4/N76Y, they have similar ligand-binding properties) [Cheng 2012]
Subunits in Helicobacter pylori: homohexamer (6 * 20000, SDS-PAGE) [Cheng 2011]; homohexamer (6 * 19701, MALDI-TOF mass spectrometry) [Cheng 2011]
Molecular weight in Helicobacter pylori: 19701 Da (6 * 19701, MALDI-TOF mass spectrometry) [Cheng 2011]; 20000 Da (6 * 20000, SDS-PAGE) [Cheng 2011]; 128600 Da (analytical ultracentrifugation) [Cheng 2011]
pH optimum in Helicobacter pylori: 7.9 (assay at) [Cheng 2013]
Temperature optimum in Helicobacter pylori: 25 °C (assay at) [Cheng 2013]
Crystal structure in Helicobacter pylori: hanging-drop vapour-diffusion method, using sodium chloride as precipitant, trigonal space group P3121 or P3221 with six monomers in the asymmetric unit, a solvent content of 49% and a volume-to-protein mass ratio of 2.39 A3 Da-1 [Eom 2003]; hanging drop vapor diffusion method, using 0.1 M TrisHCl, pH 7.0, containing 2.0 M (NH4)2SO4 and 0.2 M Li2SO4 [Cheng 2011]; mutant enzyme I4V/N76Y [Cheng 2012]
Cloning in Helicobacter pylori: overexpression in Escherichia coli [Eom 2003]; expressed in Escherichia coli BL21(DE3) cells [Cheng 2011]; recombinant expression in Escherichia coli strain BL21(DE3) [Cheng 2013]
Purification in Helicobacter pylori: Co2 + affinity column chromatography [Cheng 2011]
Application in Helicobacter pylori: drug development (the enzyme is an attractive target for antibacterial drug development against Helicobacter pylori) [Cheng 2013]; medicine (the enzyme is a therapeutical target in treatment of Helicobacter induced gastritis) [Cheng 2013]
Natural substrates and products in Rattus norvegicus: ATP + pantetheine 4'-phosphate <=> diphosphate + 3'-dephospho-CoA [Hoagland 1954, Skrede 1983]; ATP + pantetheine 4'-phosphate -> diphosphate + 3'-dephospho-CoA [Abiko 1970, Worrall 1983, Worrall 1985, Skrede 1979]
Substrates and products in Rattus norvegicus: ATP + pantetheine 4'-phosphate -> diphosphate + 3'-dephospho-CoA (no substrate is 4'-pantothenoyl-L-cysteine) [Abiko 1970]
Metals and ions in Rattus norvegicus: Mg2+ [Hoagland 1954, Skrede 1979]; Mg2+ (0.5 mM) [Abiko 1970, Skrede 1983]
Activators (+) in Rattus norvegicus: cysteine [Hoagland 1954]; cysteine (requirement) [Abiko 1970]; deoxycholate (stimulation at 0.01%, inactivation at 0.2%) [Abiko 1970]
Inhibitors (-) in Rattus norvegicus: deoxycholate (inactivation at 0.2%, activation at 0.01%) [Abiko 1970]; 3'-dephospho-CoA [Skrede 1983]
KM in Rattus norvegicus: 0.14 mM for pantetheine 4'-phosphate (37°C, pH 8) [Abiko 1970]; 1 mM for ATP (37°C, pH 8) [Abiko 1970]; 0.015 mM for pantetheine 4'-phosphate (30°C, pH 8.5) [Skrede 1983]; 0.3 mM for ATP (30°C, pH 8.5, cytosol) [Skrede 1983]
Specific activity in Rattus norvegicus: 168 µmol/min/mg (CoA) [Abiko 1970]; 300 µmol/min/mg (diphosphate) [Abiko 1970]
Localisation in Rattus norvegicus: cytosol [Hoagland 1954, Abiko 1970, Worrall 1983, Skrede 1979, Skrede 1983]; mitochondrion [Hoagland 1954]; mitochondrion (inner membrane) [Skrede 1979]; mitochondrion (intramitochondrial localization) [Skrede 1983]
Source tissue in Rattus norvegicus: liver [Hoagland 1954, Abiko 1970, Worrall 1983, Worrall 1985, Skrede 1979, Skrede 1983]
pH optimum in Rattus norvegicus: 8-10 [Abiko 1970]
Temperature optimum in Rattus norvegicus: 37 °C (assay at) [Hoagland 1954, Abiko 1970]; 30 °C (assay at) [Worrall 1983, Skrede 1979]
pH stability in Rattus norvegicus: 5.5 (2 min, inactivation at 46°C) [Abiko 1970]; 6.7 (t1/2: 2 min at 46°C) [Abiko 1970]; 10 (2 min, 10% loss of activity at 46°C) [Abiko 1970]
Thermal stability in Rattus norvegicus: 40 °C (2 min, partial inactivation) [Abiko 1970]; 46 °C (t1/2: 2 min at pH 6.7, pH 10: 10% loss of activity, pH 5.5: 2 min, inactivation) [Abiko 1970]; 50 °C (2 min, inactivation) [Abiko 1970]
Natural substrates and products in Sus scrofa: ATP + pantetheine 4'-phosphate <=> diphosphate + 3'-dephospho-CoA [Hoagland 1954]; ATP + pantetheine 4'-phosphate <=> diphosphate + 3'-dephospho-CoA (involved in coenzyme A biosynthesis) [Novelli 1953]; ATP + pantetheine 4'-phosphate -> diphosphate + 3'-dephospho-CoA [Worrall 1983, Worrall 1985]
Substrates and products in Sus scrofa: ATP + pantetheine 4'-phosphate <=> diphosphate + 3'-dephospho-CoA [Novelli 1953, Zhao 2003, Aghajanian 2002]
Metals and ions in Sus scrofa: Mg2+ (requirement, 2 mM) [Hoagland 1954]
Activators (+) in Sus scrofa: cysteine (activation, in vitro) [Hoagland 1954]
Inhibitors (-) in Sus scrofa: PTX040334 (no inhibition) [Zhao 2003]; PTX042695 (no inhibition) [Zhao 2003]
KM in Sus scrofa: 0.0147 mM for 3'-dephospho-CoA (25°C, pH 8) [Aghajanian 2002]; 0.272 mM for diphosphate (25°C, pH 8) [Aghajanian 2002]
Specific activity in Sus scrofa: 7.61 µmol/min/mg [Worrall 1983]
Localisation in Sus scrofa: cytosol [Hoagland 1954, Novelli 1953, Worrall 1983]; mitochondrion [Hoagland 1954, Novelli 1953]
Source tissue in Sus scrofa: liver [Hoagland 1954, Novelli 1953, Worrall 1983, Worrall 1985, Aghajanian 2002]
Subunits in Sus scrofa: dimer (alpha2, 2 * 57000, SDS-PAGE) [Worrall 1983]; dimer (alpha2, 2 * 61000, SDS-PAGE, subunit structure) [Worrall 1985]; monomer (1 * 62000, gel filtration) [Aghajanian 2002]
Molecular weight in Sus scrofa: 57000 Da (alpha2, 2 * 57000, SDS-PAGE) [Worrall 1983]; 115000 Da (gel filtration) [Worrall 1983]; 61000 Da (alpha2, 2 * 61000, SDS-PAGE, subunit structure) [Worrall 1985]; 118000 Da (gel filtration) [Worrall 1985]; 62000 Da (gel filtration) [Aghajanian 2002]
pH optimum in Sus scrofa: 7.5 [Hoagland 1954]
Temperature optimum in Sus scrofa: 37 °C (assay at) [Hoagland 1954]; 30 °C (assay at) [Worrall 1983]
pI in Sus scrofa: 5.75 (chromatofocusing technique with a PBE 94 column and Polybuffer 74) [Worrall 1983]
Storage in Sus scrofa: -20°C, 0.5 mg protein/ml, at least 1 month [Worrall 1983]
Purification in Sus scrofa: partial [Hoagland 1954]; to homogenity [Aghajanian 2002]
Natural substrates and products in Staphylococcus aureus: ATP + pantetheine 4'-phosphate <=> diphosphate + 3'-dephospho-CoA [de Jonge 2013]
Substrates and products in Staphylococcus aureus: ATP + 4'-phosphopantetheine <=> diphosphate + 3'-dephospho-CoA [Lee 2009]
Inhibitors (-) in Staphylococcus aureus: (1S,2S)-N-(3,4-dichlorobenzyl)-2-(4,6-dimethoxypyrimidin-2-yl)cyclohexanecarboxamide [de Jonge 2013]; (1S,2S)-N-(3-chlorobenzyl)-2-(4,6-dimethoxypyrimidin-2-yl)cyclohexanecarboxamide [de Jonge 2013]; 2'-[(1S,2S)-2-[(3,4-dichlorobenzyl)carbamoyl]cyclohexyl]-6'-ethyl-4-hydroxy-6-oxo-1,6-dihydro-2,4'-bipyrimidine-5-carboxamide [de Jonge 2013]; 2-[(2-[(1S,2S)-2-[(3,4-dichlorobenzyl)carbamoyl]cyclohexyl]-6-ethylpyrimidin-4-yl)sulfanyl]-1H-imidazole-5-carboxylic acid [de Jonge 2013]; 3-[3-(2-[(1S,2S)-2-[(3,4-dichlorobenzyl)carbamoyl]cyclohexyl]-6-ethylpyrimidin-4-yl)-1,2,4-oxadiazol-5-yl]propanoic acid [de Jonge 2013]; compound library screening, mode-of-inhibition studies with Staphylococcus aureus PPAT demonstrate representatives of this series to be reversible inhibitors competitive versus phosphopantetheine and uncompetitive versus ATP, binding to the enzyme-ATP complex, overview. The potency of the series is optimized using structure-based design, resulting in inhibition of cell growth of Gram-positive species. Levels of inhibitory activity of compounds against Staphylococcus aureus PPAT are measured in the forward direction, MIC values, mechanism of inhibition, overview [de Jonge 2013]
IC50 in Staphylococcus aureus: 0.00000041 mM for 3-[3-(2-[(1S,2S)-2-[(3,4-dichlorobenzyl)carbamoyl]cyclohexyl]-6-ethylpyrimidin-4-yl)-1,2,4-oxadiazol-5-yl]propanoic acid (pH 7.0, 22°C, recombinant enzyme) [de Jonge 2013]; 0.00000087 mM for 2'-[(1S,2S)-2-[(3,4-dichlorobenzyl)carbamoyl]cyclohexyl]-6'-ethyl-4-hydroxy-6-oxo-1,6-dihydro-2,4'-bipyrimidine-5-carboxamide (pH 7.0, 22°C, recombinant enzyme) [de Jonge 2013]; 0.00033 mM for (1S,2S)-N-(3,4-dichlorobenzyl)-2-(4,6-dimethoxypyrimidin-2-yl)cyclohexanecarboxamide (pH 7.0, 22°C, recombinant enzyme) [de Jonge 2013]; 0.00049 mM for 2-[(2-[(1S,2S)-2-[(3,4-dichlorobenzyl)carbamoyl]cyclohexyl]-6-ethylpyrimidin-4-yl)sulfanyl]-1H-imidazole-5-carboxylic acid (pH 7.0, 22°C, recombinant enzyme) [de Jonge 2013]; 0.0073 mM for (1S,2S)-N-(3-chlorobenzyl)-2-(4,6-dimethoxypyrimidin-2-yl)cyclohexanecarboxamide (pH 7.0, 22°C, recombinant enzyme) [de Jonge 2013]
Function in Staphylococcus aureus: malfunction (enzyme inhibition causes growth suppression of the bacteria, e.g. of Staphylococcus aureus strain ARC516) [de Jonge 2013]
Variants in Staphylococcus aureus: N106H (the enzyme mutant is less sensitive to inhibition by compound D compared to the wild-type enzyme) [de Jonge 2013]; N106Y (the enzyme mutant is less sensitive to inhibition by compound D compared to the wild-type enzyme) [de Jonge 2013]; V136F (the enzyme mutant is less sensitive to inhibition by compound D compared to the wild-type enzyme) [de Jonge 2013]
Subunits in Staphylococcus aureus: homohexamer (crystal structure analysis) [Lee 2009]
pH optimum in Staphylococcus aureus: 7 (assay at) [de Jonge 2013]
Temperature optimum in Staphylococcus aureus: 22 °C (assay at room temperature) [de Jonge 2013]
Crystal structure in Staphylococcus aureus: hanging-drop vapour-diffusion method, 23.85°C [Lee 2009]; enzyme from Staphylococcus aureus subsp. aureus MW2 in complex with inhibitors, vapour diffusion method, mixing of 0.0025 ml of protein solution with 0.0025 ml of reservoir solution containing 14% to 19% PEG 3350, 200 mM ammonium sulfate, and 0.1 M propionic acid cacodylate Bis-Tris propane buffer, pH 7.5, 20°C, 5-7 days, X-ray diffraction structure determination and analysis at 1.72-2.38 A resolution, molecular replacement and modelling of inhibitor binding [de Jonge 2013]
Cloning in Staphylococcus aureus: His-tag, expressed in Escherichia coli [Lee 2009]; gene coaD, recombinant overexpression of wild-type and mutant enzymes in Escherichia coli strain BL21(DE3) [de Jonge 2013]
Purification in Staphylococcus aureus: Ni-nitrilotriacetic acid-agarose affinity chromatography, gel filtration [Lee 2009]; recombinant wild-type and mutant PPAT enzymes from Escherichia coli strain BL21(DE3) to over 90% purity [de Jonge 2013]
Natural substrates and products in Streptococcus pneumoniae: ATP + pantetheine 4'-phosphate <=> diphosphate + 3'-dephospho-CoA [de Jonge 2013]
Inhibitors (-) in Streptococcus pneumoniae: (1S,2S)-N-(3,4-dichlorobenzyl)-2-(4,6-dimethoxypyrimidin-2-yl)cyclohexanecarboxamide [de Jonge 2013]; (1S,2S)-N-(3-chlorobenzyl)-2-(4,6-dimethoxypyrimidin-2-yl)cyclohexanecarboxamide [de Jonge 2013]; 2'-[(1S,2S)-2-[(3,4-dichlorobenzyl)carbamoyl]cyclohexyl]-6'-ethyl-4-hydroxy-6-oxo-1,6-dihydro-2,4'-bipyrimidine-5-carboxamide [de Jonge 2013]; 2-[(2-[(1S,2S)-2-[(3,4-dichlorobenzyl)carbamoyl]cyclohexyl]-6-ethylpyrimidin-4-yl)sulfanyl]-1H-imidazole-5-carboxylic acid [de Jonge 2013]; 3-[3-(2-[(1S,2S)-2-[(3,4-dichlorobenzyl)carbamoyl]cyclohexyl]-6-ethylpyrimidin-4-yl)-1,2,4-oxadiazol-5-yl]propanoic acid [de Jonge 2013]; ccompound library screening, mode-of-inhibition studies with Streptococcus pneumoniae PPAT demonstrate representatives of this series to be reversible inhibitors competitive versus phosphopantetheine and uncompetitive versus ATP, binding to the enzyme-ATP complex, overview. The potency of the series is optimized using structure-based design, resulting in inhibition of cell growth of Gram-positive species, killing kinetic assays using Staphylococcus aureus strains ARC516 and a LytA- for Streptococcus pneumoniae. Levels of inhibitory activity of compounds against Streptococcus pneumoniae PPAT are measured in the forward direction. MIC values, mechanism of inhibition, overview [de Jonge 2013]
IC50 in Streptococcus pneumoniae: 0.000000065 mM for 2'-[(1S,2S)-2-[(3,4-dichlorobenzyl)carbamoyl]cyclohexyl]-6'-ethyl-4-hydroxy-6-oxo-1,6-dihydro-2,4'-bipyrimidine-5-carboxamide (pH 7.0, 22°C, recombinant enzyme) [de Jonge 2013]; 0.00000013 mM for 3-[3-(2-[(1S,2S)-2-[(3,4-dichlorobenzyl)carbamoyl]cyclohexyl]-6-ethylpyrimidin-4-yl)-1,2,4-oxadiazol-5-yl]propanoic acid (pH 7.0, 22°C, recombinant enzyme) [de Jonge 2013]; 0.00004 mM for 2-[(2-[(1S,2S)-2-[(3,4-dichlorobenzyl)carbamoyl]cyclohexyl]-6-ethylpyrimidin-4-yl)sulfanyl]-1H-imidazole-5-carboxylic acid (pH 7.0, 22°C, recombinant enzyme) [de Jonge 2013]; 0.000205 mM for (1S,2S)-N-(3-chlorobenzyl)-2-(4,6-dimethoxypyrimidin-2-yl)cyclohexanecarboxamide (pH 7.0, 22°C, recombinant enzyme) [de Jonge 2013]
Function in Streptococcus pneumoniae: malfunction (enzyme inhibition causes growth suppression of the bacteria, e.g. of Streptococcus pneumoniae strains D39 and ATCC 10813) [de Jonge 2013]
Variants in Streptococcus pneumoniae: F8L (the enzyme mutant is less sensitive to inhibition by compound D compared to the wild-type enzyme) [de Jonge 2013]; N107H (the enzyme mutant is less sensitive to inhibition by compound D compared to the wild-type enzyme) [de Jonge 2013]; T117N (the enzyme mutant is less sensitive to inhibition by compound D compared to the wild-type enzyme) [de Jonge 2013]
pH optimum in Streptococcus pneumoniae: 7 (assay at) [de Jonge 2013]
Temperature optimum in Streptococcus pneumoniae: 22 °C (assay at room temperature) [de Jonge 2013]
Cloning in Streptococcus pneumoniae: gene coaD, recombinant overexpression of wild/type and mutant enzymes in Escherichia coli strain BL21 pLysS(DE3), overexpression of Streptococcus pneumoniae coaD in Streptococcus pneumoniae is achieved by driving expression from the galU promoter [de Jonge 2013]
Purification in Streptococcus pneumoniae: recombinant wild-type and mutant PPAT enzymes from Escherichia coli strain BL21 pLysS(DE3) to over 95% purity [de Jonge 2013]
Natural substrates and products in Haemophilus influenzae: ATP + pantetheine 4'-phosphate <=> diphosphate + 3'-dephospho-CoA [de Jonge 2013]
Inhibitors (-) in Haemophilus influenzae: (1S,2S)-N-(3,4-dichlorobenzyl)-2-(4,6-dimethoxypyrimidin-2-yl)cyclohexanecarboxamide [de Jonge 2013]; (1S,2S)-N-(3-chlorobenzyl)-2-(4,6-dimethoxypyrimidin-2-yl)cyclohexanecarboxamide [de Jonge 2013]; 2'-[(1S,2S)-2-[(3,4-dichlorobenzyl)carbamoyl]cyclohexyl]-6'-ethyl-4-hydroxy-6-oxo-1,6-dihydro-2,4'-bipyrimidine-5-carboxamide [de Jonge 2013]; 2-[(2-[(1S,2S)-2-[(3,4-dichlorobenzyl)carbamoyl]cyclohexyl]-6-ethylpyrimidin-4-yl)sulfanyl]-1H-imidazole-5-carboxylic acid [de Jonge 2013]; 3-[3-(2-[(1S,2S)-2-[(3,4-dichlorobenzyl)carbamoyl]cyclohexyl]-6-ethylpyrimidin-4-yl)-1,2,4-oxadiazol-5-yl]propanoic acid [de Jonge 2013]; compound library screening, the potency of the series is optimized using structure-based design, resulting in inhibition of cell growth of Gram-positive species. Levels of inhibitory activity of compounds against Haemophilus influenzae PPAT are measured in the reverse direction, MIC values, overview [de Jonge 2013]
IC50 in Haemophilus influenzae: 0.00012 mM for 2'-[(1S,2S)-2-[(3,4-dichlorobenzyl)carbamoyl]cyclohexyl]-6'-ethyl-4-hydroxy-6-oxo-1,6-dihydro-2,4'-bipyrimidine-5-carboxamide (pH 7.0, 22°C, recombinant enzyme) [de Jonge 2013]; 0.00074 mM for 3-[3-(2-[(1S,2S)-2-[(3,4-dichlorobenzyl)carbamoyl]cyclohexyl]-6-ethylpyrimidin-4-yl)-1,2,4-oxadiazol-5-yl]propanoic acid (pH 7.0, 22°C, recombinant enzyme) [de Jonge 2013]; 0.00086 mM for (1S,2S)-N-(3,4-dichlorobenzyl)-2-(4,6-dimethoxypyrimidin-2-yl)cyclohexanecarboxamide (pH 7.0, 22°C, recombinant enzyme) [de Jonge 2013]; 0.0088 mM for (1S,2S)-N-(3-chlorobenzyl)-2-(4,6-dimethoxypyrimidin-2-yl)cyclohexanecarboxamide (pH 7.0, 22°C, recombinant enzyme) [de Jonge 2013]; 0.0095 mM for 2-[(2-[(1S,2S)-2-[(3,4-dichlorobenzyl)carbamoyl]cyclohexyl]-6-ethylpyrimidin-4-yl)sulfanyl]-1H-imidazole-5-carboxylic acid (pH 7.0, 22°C, recombinant enzyme) [de Jonge 2013]
Function in Haemophilus influenzae: malfunction (enzyme inhibition causes growth suppression of the bacteria, e.g. of Haemophilus influenzae strain ATCC 51907) [de Jonge 2013]
pH optimum in Haemophilus influenzae: 7 (assay at) [de Jonge 2013]
Temperature optimum in Haemophilus influenzae: 22 °C (assay at room temperature) [de Jonge 2013]
Cloning in Haemophilus influenzae: gene coaD, recombinant overexpression in Escherichia coli strain BL21(DE3) [de Jonge 2013]
Purification in Haemophilus influenzae: recombinant enzyme PPAT from Escherichia coli strain BL21(DE3) to over 95% purity [de Jonge 2013]
Natural substrates and products in Homo sapiens: ATP + pantetheine 4'-phosphate <=> diphosphate + 3'-dephospho-CoA [de Jonge 2013]
Substrates and products in Homo sapiens: ATP + pantetheine 4'-phosphate <=> diphosphate + 3'-dephospho-CoA [Aghajanian 2002]
Inhibitors (-) in Homo sapiens: (1S,2S)-N-(3,4-dichlorobenzyl)-2-(4,6-dimethoxypyrimidin-2-yl)cyclohexanecarboxamide [de Jonge 2013]; 2'-[(1S,2S)-2-[(3,4-dichlorobenzyl)carbamoyl]cyclohexyl]-6'-ethyl-4-hydroxy-6-oxo-1,6-dihydro-2,4'-bipyrimidine-5-carboxamide (slight inhibition in vivo) [de Jonge 2013]; 3-[3-(2-[(1S,2S)-2-[(3,4-dichlorobenzyl)carbamoyl]cyclohexyl]-6-ethylpyrimidin-4-yl)-1,2,4-oxadiazol-5-yl]propanoic acid [de Jonge 2013]; compound library screening, the series of reversible inhibitors show inhibition of cell growth of Gram-positive species but no or only slight inhibition of the human A-549 tumor cells, MIC values, overview. levels of inhibitory activity of compounds against Homo sapiens PPAT are measured in the forward direction. Only compound C shows poor inhibition in vivo [de Jonge 2013]
IC50 in Homo sapiens: 0.005 mM for (1S,2S)-N-(3,4-dichlorobenzyl)-2-(4,6-dimethoxypyrimidin-2-yl)cyclohexanecarboxamide (pH 7.0, 22°C, recombinant enzyme) [de Jonge 2013]; 0.024 mM for 2'-[(1S,2S)-2-[(3,4-dichlorobenzyl)carbamoyl]cyclohexyl]-6'-ethyl-4-hydroxy-6-oxo-1,6-dihydro-2,4'-bipyrimidine-5-carboxamide (pH 7.0, 22°C, recombinant enzyme) [de Jonge 2013]; 0.2 mM for 3-[3-(2-[(1S,2S)-2-[(3,4-dichlorobenzyl)carbamoyl]cyclohexyl]-6-ethylpyrimidin-4-yl)-1,2,4-oxadiazol-5-yl]propanoic acid (pH 7.0, 22°C, recombinant enzyme) [de Jonge 2013]
Source tissue in Homo sapiens: A-549 cell [de Jonge 2013]
pH optimum in Homo sapiens: 7 (assay at) [de Jonge 2013]
Temperature optimum in Homo sapiens: 22 °C (assay at room temperature) [de Jonge 2013]
Cloning in Homo sapiens: expression in Escherichia coli BL21 [Aghajanian 2002]; gene coaD, recombinant expression in Escherichia coli strain BL21(DE3) [de Jonge 2013]
Purification in Homo sapiens: recombinant enzyme PPAT from Escherichia coli strain BL21(DE3) to over 95% purity [de Jonge 2013]

Enzyme: EC 2.7.7.3: pantetheine-phosphate adenylyltransferase.
Protein in Mycobacterium tuberculosis: studied in [Brown 2004, Morris 2004, Wubben 2011, Timofeev 2020]; coaD (P9WPA5) [Timofeev 2012, Wubben 2010, Timofeev 2015, Podshivalov 2017]
Names used in Mycobacterium tuberculosis: bifunctional enzyme catalyzing the last two steps of coenzyme A biosynthesis [Brown 2004]; phosphopantetheine adenylyltransferase [Timofeev 2012, Wubben 2011, Wubben 2010, Timofeev 2015]; PPAT [Timofeev 2012, Wubben 2011, Wubben 2010, Timofeev 2015]
Protein in Helicobacter pylori: studied in [Eom 2003, Cheng 2012]; coaD (O26010) [Cheng 2011, Cheng 2013]
Names used in Helicobacter pylori: phosphopantetheine adenylyltransferase [Cheng 2011, Cheng 2012, Cheng 2013]; PPAT [Cheng 2011, Cheng 2012, Cheng 2013]
Protein in Rattus norvegicus: studied in [Hoagland 1954, Abiko 1970, Worrall 1983, Worrall 1985]; male Wistar [Skrede 1979, Skrede 1983]
Names used in Rattus norvegicus: with EC 2.7.1.24 part of a bifunctional enzyme with EC 2.7.1.24 [Worrall 1983, Worrall 1985]
Protein in Sus scrofa: studied in [Hoagland 1954, Novelli 1953, Worrall 1983, Worrall 1985, Zhao 2003]; COASY (Q8MIR4) [Aghajanian 2002]
Names used in Sus scrofa: with EC 2.7.1.24 part of a bifunctional enzyme with EC 2.7.1.24 [Worrall 1983, Worrall 1985]
Protein in Staphylococcus aureus: coaD (P63819) [Lee 2009]; gene coaD [de Jonge 2013]
Names used in Staphylococcus aureus: phosphopantetheine adenylyltransferase [Lee 2009]; 4-phosphopantetheine adenylyltransferase [de Jonge 2013]; PPAT [de Jonge 2013]
Protein in Streptococcus pneumoniae: coaD (Q8DNE6) (gene coaD) [de Jonge 2013]
Names used in Streptococcus pneumoniae: 4-phosphopantetheine adenylyltransferase [de Jonge 2013]; PPAT [de Jonge 2013]
Protein in Haemophilus influenzae: coaD (P44805) (gene coaD) [de Jonge 2013]
Names used in Haemophilus influenzae: 4-phosphopantetheine adenylyltransferase [de Jonge 2013]; PPAT [de Jonge 2013]
Protein in Homo sapiens: COASY (Q13057) [Aghajanian 2002]; PPAT (Q06203) (gene coaD) [de Jonge 2013]
Names used in Homo sapiens: 4-phosphopantetheine adenylyltransferase [de Jonge 2013]; PPAT [de Jonge 2013]

References:
[Hoagland 1954] Hoagland, M.B.; Novelli, G.D. Biosynthesis of coenzyme A from phosphopantetheine from pantothenate (1954), J. Biol. Chem., 207, 767-773.
[Novelli 1953] Novelli, G.D. Enzymatic synthesis and structure of CoA (1953), Fed. Proc., 12, 675-681.
[Abiko 1970] Abiko, Y. Pantothenic acid and coenzyme A: dephospho-CoA pyrophosphorylase and dephospho-CoA kinase as a possible bifunctional enzyme complex (ATP: pantetheine-4'-phosphate adenylyltransferase, ec 2.7.7.3 and ATP: dehospho-CoA 3'phosphotransferase, ec 2.7.1.24) (1970), Methods Enzymol., 18A, 358-364.
[Worrall 1983] Worrall, D.M.; Tubbs, P.K. A bifunctional enzyme complex in coenzyme A biosynthesis: purification of pantetheine phosphate adenylyltransferase and dephospho-CoA kinase (1983), Biochem. J., 215, 153-157.
[Worrall 1985] Worrall, D.M.; Lambert, S.F.; Tubbs, P.K. Limited proteolysis of pig liver CoA synthase: evidence for subunit identity (1985), FEBS Lett., 187, 277-279.
[Skrede 1979] Skrede, S.; Halvorsen, O. Mitochondrial biosynthesis of coenzyme A (1979), Biochem. Biophys. Res. Commun., 91, 1536-1542.
[Skrede 1983] Skrede, S.; Halvorsen, O. Mitochondrial pantetheinephosphate adenylyltransferase and dephospho-CoA kinase (1983), Eur. J. Biochem., 131, 57-63.
[Zhao 2003] Zhao, L.; Allanson, N.M.; Thomson, S.P.; Maclean, J.K.F.; Barker, J.J.; Primrose, W.U.; Tyler, P.D.; Lewendon, A. Inhibitors of phosphopantetheine adenylyltransferase (2003), Eur. J. Med. Chem., 38, 345-349.
[Eom 2003] Eom, S.J.; Ahn, H.J.; Kim, H.W.; Baek, S.H.; Suh, S.W. Crystallization and preliminary X-ray crystallographic studies of phosphopantetheine adenylyltransferase from Helicobacter pylori (2003), Acta Crystallogr. Sect. D, 59, 561-562.
[Aghajanian 2002] Aghajanian, S.; Worrall, D.M. Identification and characterization of the gene encoding the human phosphopantetheine adenylyltransferase and dephospho-CoA kinase bifunctional enzyme (CoA synthase) (2002), Biochem. J., 365, 13-18.
[Brown 2004] Brown, K.L.; Morris, V.K.; Izard, T. Rhombohedral crystals of Mycobacterium tuberculosis phosphopantetheine adenylyltransferase (2004), Acta Crystallogr. Sect. D, 60, 195-196.
[Morris 2004] Morris, V.K.; Izard, T. Substrate-induced asymmetry and channel closure revealed by the apoenzyme structure of Mycobacterium tuberculosis phosphopantetheine adenylyltransferase (2004), Protein Sci., 13, 2547-2552.
[Lee 2009] Lee, H.H.; Yoon, H.J.; Kang, J.Y.; Park, J.H.; Kim, d.o..J.; Choi, K.H.; Lee, S.K.; Song, J.; Kim, H.J.; Suh, S.W. The structure of Staphylococcus aureusphosphopantetheine adenylyltransferase in complex with 3-phosphoadenosine 5-phosphosulfate reveals a new ligand-binding mode (2009), Acta Crystallogr. Sect. F, 65, 987-991.
[Timofeev 2012] Timofeev, V.; Smirnova, E.; Chupova, L.; Esipov, R.; Kuranova, I. X-ray study of the conformational changes in the molecule of phosphopantetheine adenylyltransferase from Mycobacterium tuberculosis during the catalyzed reaction (2012), Acta Crystallogr. Sect. D, 68, 1660-1670.
[Wubben 2011] Wubben, T.; Mesecar, A.D. Structure of Mycobacterium tuberculosis phosphopantetheine adenylyltransferase in complex with the feedback inhibitor CoA reveals only one active-site conformation (2011), Acta Crystallogr. Sect. F, 67, 541-545.
[Cheng 2011] Cheng, C.S.; Chen, C.H.; Luo, Y.C.; Chen, W.T.; Chang, S.Y.; Lyu, P.C.; Kao, M.C.; Yin, H.S. Crystal structure and biophysical characterisation of Helicobacter pylori phosphopantetheine adenylyltransferase (2011), Biochem. Biophys. Res. Commun., 408, 356-361.
[Cheng 2012] Cheng, C.S.; Chen, W.T.; Chen, Y.W.; Chen, C.H.; Luo, Y.C.; Lyu, P.C.; Yin, H.S. Substitution of asparagine 76 by a tyrosine residue induces domain swapping in Helicobacter pylori phosphopantetheine adenylyltransferase (2012), J. Biomol. Struct. Dyn., 30, 488-502.
[Wubben 2010] Wubben, T.J.; Mesecar, A.D. Kinetic, thermodynamic, and structural insight into the mechanism of phosphopantetheine adenylyltransferase from Mycobacterium tuberculosis (2010), J. Mol. Biol., 404, 202-219.
[de Jonge 2013] de Jonge, B.L.; Walkup, G.K.; Lahiri, S.D.; Huynh, H.; Neckermann, G.; Utley, L.; Nash, T.J.; Brock, J.; San Martin, M.; Kutschke, A.; Johnstone, M.; Laganas, V.; Hajec, L.; Gu, R.F.; Ni, H.; Chen, B.; Hutchings, K.; Holt, E.; McKinney, D.; Gao, N.; Livchak, S.; Thresher, J. Discovery of inhibitors of 4-phosphopantetheine adenylyltransferase (PPAT) to validate PPAT as a target for antibacterial therapy (2013), Antimicrob. Agents Chemother., 57, 6005-6015.
[Timofeev 2015] Timofeev, V.; Chupova, L.; Esipov, R.; Kuranova, I. Crystallization and preliminary X-ray diffraction study of phosphopantetheine adenylyltransferase from M. tuberculosis crystallizing in space group P3_2 (2015), Crystallogr. Rep., 60, 682-684.
[Cheng 2013] Cheng, C.S.; Jia, K.F.; Chen, T.; Chang, S.Y.; Lin, M.S.; Yin, H.S. Experimentally validated novel inhibitors of Helicobacter pylori phosphopantetheine adenylyltransferase discovered by virtual high-throughput screening (2013), PLoS ONE, 8, e74271.
[Podshivalov 2017] Podshivalov, D.; Timofeev, V.; Sidorov-Biryukov, D.; Kuranova, I. Virtual screening of selective inhibitors of phosphopantetheine adenylyltransferase from Mycobacterium tuberculosis (2017), Crystallogr. Rep., 62, 405-410 .
[Timofeev 2020] Timofeev, V.; Zhukhlistova, N.; Kuranova, I. Crystal packing of phosphopantetheine adenylyltransferase from Mycobacterium tuberculosis in two crystal modifications (2020), Crystallogr. Rep., 65, 84-90 .